A KEGG ortholog group

Pathways:
* Biosynthesis of enediyne antibiotics (map01059)
* Metabolic pathways (map01100)
* Biosynthesis of secondary metabolites (map01110)

Modules:
* 9-membered enediyne core biosynthesis, malonyl-CoA => 3-hydroxyhexadeca-4,6,8,10,12,14-hexaenoyl-ACP => 9-membered enediyne core (M00824)

Functional classification:
* KEGG Orthology (KO) > Brite Hierarchies > Protein families: metabolism > Polyketide biosynthesis proteins
* Polyketide biosynthesis proteins > Polyketide tailoring proteins > Others

This ortholog is enediyne biosynthesis protein E3.
KEGG ortholog K21161
Symbol: sgcE3, ncsE3, kedE3

References:
* Liu W et al. Biosynthesis of the enediyne antitumor antibiotic C-1027. Science 297:1170-3 (2002) PMID:12183628 [sgcE3]
* Liu W et al. The neocarzinostatin biosynthetic gene cluster from Streptomyces carzinostaticus ATCC 15944 involving two iterative type I polyketide synthases. Chem Biol 12:293-302 (2005) PMID:15797213 [ncsE3]
* Lohman JR et al. Cloning and sequencing of the kedarcidin biosynthetic gene cluster from Streptoalloteichus sp. ATCC 53650 revealing new insights into biosynthesis of the enediyne family of antitumor antibiotics. Mol Biosyst 9:478-91 (2013) PMID:23360970 [kedE3]
